Class: enzyme

Ligands:
aldumastat (inhibitor, inhibition; pIC50 7.7; human; PMID 33719441)
compound 15c [PMID: 21536437] (inhibitor, inhibition; pIC50 7.7; human; PMID 21536437)

Target: ADAMTS5
Family: M12: Astacin/Adamalysin
Genes: human ADAMTS5; mouse Adamts5; rat Adamts5